L-isoleucine biosynthesis in Acaryochloris marina (strain MBIC 11017)

Class: Amino-acid biosynthesis

Sub-pathway: L-isoleucine from 2-oxobutanoate
Step 2 of 4: Ketol-acid reductoisomerase (NADP(+)), gene ilvC (AM1_5555), UniProt B0CE35, EC 1.1.1.86
  (2R)-2,3-dihydroxy-3-methylbutanoate + NADP(+) = (2S)-2-acetolactate + NADPH + H(+) [RHEA:22068]
  (2R,3R)-2,3-dihydroxy-3-methylpentanoate + NADP(+) = (S)-2-ethyl-2-hydroxy-3-oxobutanoate + NADPH + H(+) [RHEA:13493]
  Cofactors: Mg(2+)
  Function: Involved in the biosynthesis of branched-chain amino acids (BCAA). Catalyzes an alkyl-migration followed by a ketol-acid reduction of (S)-2-acetolactate (S2AL) to yield (R)-2,3-dihydroxy-isovalerate. In the isomerase reaction, S2AL is rearranged via a Mg-dependent methyl migration to produce 3-hydroxy-3-methyl-2-ketobutyrate (HMKB). In the reductase reaction, this 2-ketoacid undergoes a metal-dependent reduction by NADPH to yield (R)-2,3-dihydroxy-isovalerate.
  Evidence for the pathway: by sequence model
Step 3 of 4: Dihydroxy-acid dehydratase, gene ilvD (AM1_3143), UniProt B0CEN4, EC 4.2.1.9
  (2R)-2,3-dihydroxy-3-methylbutanoate => 3-methyl-2-oxobutanoate + H2O [RHEA:24809]
  (2R,3R)-2,3-dihydroxy-3-methylpentanoate => (S)-3-methyl-2-oxopentanoate + H2O [RHEA:27694]
  Cofactors: [2Fe-2S] cluster, Mg(2+)
  Evidence for the pathway: by sequence model
